MNXR156738: EX d23hb

Reaction: 2,3-dihydroxybenzoate (MNXM1092749) [side 1] = 2,3-dihydroxybenzoate (MNXM1092749) [side 2]
Mass and charge balanced. Transport between compartments.
Compounds:
- 2,3-dihydroxybenzoate (MNXM1092749; biggM:d23hb)

The same reaction in each source database:
- BiGG EX_d23hb_e (EX d23hb): 2,3-dihydroxybenzoate [model boundary] = 2,3-dihydroxybenzoate [extracellular]
